Caption: The key switch is the kynurenine ‘de novo’ pathway. When dietary supplies of nicotinamide/NAD are not sufficient, there is Treg-induced tolerance for metabolically useful symbionts but dangers to individual health from dysbioses or pathogens. However, when dietary nicotinamide is high, there is immune intolerance with too few Tregs and an excess of pro-inflammatory T17 cells and many diseases of modernity. Many immunologic therapies from steroids to recent T-cell–targeted approaches or artificial infection try to correct this imbalance. Prevention might be more effective and safer.
Paper: Meat Intake and the Dose of Vitamin B3 – Nicotinamide: Cause of the Causes of Disease Transitions, Health Divides, and Health Futures?. Lisa J Hill, et al. Int J Tryptophan Res. 2017;10:1178646917704662. PMC5419340, F9
Pathway figure: The key switch is the kynurenine ‘de novo’ pathway
